foxf1 (ZFIN:ZDB-GENE-050419-153)
Organism: Danio rerio
Type: Gene Ontology causal activity model

Annotated activities:
- foxf1 acts causally upstream of or within sprouting angiogenesis [PMID 29963552]